MOB1A
Type: protein
Organism: Homo sapiens
Identifier: Q9H8S9
Protein name: MOB kinase activator 1A

Curated causal relations that act on it:
STK3 (Serine/threonine-protein kinase 3) up-regulates MOB1A by phosphorylation at Thr35 (LLKHAEAtLGSGNLR), Thr12 (FSSRSSKtFKPKKNI), Thr74 (QINMLYGtITEFCTE).
  Evidence (PMID 21808241; Homo sapiens; The regulation of MOB1 and LATS1/2 by MST1/2 may be organ and disease-specific.): Mob1, which forms a complex with lats1/2, is also phosphorylated by mst1/2, resulting in an enhanced lats1/2 mob1 interaction.
  Evidence (PMID 23431053; Homo sapiens): Mob1, when phosphorylated by MST1/2, binds to the autoinhibitory motif in Lats1/2, which in turn leads to the phosphorylation of the Lats activation loop (Lats1 S909 and Lats2 S872) and thereby an increase of their kinase activity
  Evidence (PMID 18362890; Homo sapiens, HEK-293 cell): These findings indicate that the phosphorylation of mob1 at thr74 by mst2 is essential to make a complex of mob1, mst2 and ndr1, and to fully activate ndr1

STK3/4 (protein family: STK4, STK3) up-regulates MOB1A by phosphorylation.
  Evidence (PMID 18362890; Homo sapiens, HEK-293 cell; inferred from 70% family members): These findings indicate that the phosphorylation of mob1 at thr74 by mst2 is essential to make a complex of mob1, mst2 and ndr1, and to fully activate ndr1

STK4 (Serine/threonine-protein kinase 4) up-regulates MOB1A by phosphorylation at Thr12 (FSSRSSKtFKPKKNI), Thr35 (LLKHAEAtLGSGNLR).
  Evidence (PMID 21808241; Homo sapiens; MOB1a and MOB1b are near identical to each other with protein sequence homology>90%, and more importantly, both of them are putative tumor suppressors.): Mob1, which forms a complex with lats1/2, is also phosphorylated by mst1/2, resulting in an enhanced lats1/2mob1 interaction.
  Evidence (PMID 23431053; Homo sapiens): Mob1, when phosphorylated by MST1/2, binds to the autoinhibitory motif in Lats1/2, which in turn leads to the phosphorylation of the Lats activation loop (Lats1 S909 and Lats2 S872) and thereby an increase of their kinase activity